Chromosomal passenger complex CPC (INCENP, CDCA8, BIRC5, AURKB)

Organism: Homo sapiens

Subunits
Serine/threonine-protein kinase 12 (AURKB, UniProt Q96GD4), EC 2.7.11.1. May be directly involved in regulating the cleavage of polar spindle microtubules and is a key regulator for the onset of cytokinesis during mitosis. Component of the chromosomal passenger complex (CPC), a complex that acts as a key regulator of mitosis. The CPC complex has essential functions at the centromere in ensuring correct chromosome alignment and segregation and is required for chromatin-induced microtubule stabilization and spindle assembly. Phosphorylates 'Ser-10' and 'Ser-28' of histone H3 during mitosis. Required for kinetochore localization of BUB1 and SGOL1
Baculoviral IAP repeat-containing protein 5 (BIRC5, UniProt O15392). Multitasking protein that has dual roles in promoting cell proliferation and preventing apoptosis. Component of a chromosome passage protein complex (CPC) which is essential for chromosome alignment and segregation during mitosis and cytokinesis. Acts as an important regulator of the localization of this complex; directs CPC movement to different locations from the inner centromere during prometaphase to midbody during cytokinesis and participates in the organization of the center spindle by associating with polymerized microtubules. The complex with RAN plays a role in mitotic spindle formation by serving as a physical scaffold to help deliver the RAN effector molecule TPX2 to microtubules. May counteract a default induction of apoptosis in G2/M phase. The acetylated form represses STAT3 transactivation of target gene promoters. May play a role in neoplasia. Inhibitor of CASP3 and CASP7. Isoform 2 and isoform 3 do not appear to play vital roles in mitosis. Isoform 3 shows a marked reduction in its anti-apoptotic effects when compared with the displayed wild-type isoform.
Borealin (CDCA8, UniProt Q53HL2). Component of the chromosomal passenger complex (CPC), a complex that acts as a key regulator of mitosis. The CPC complex has essential functions at the centromere in ensuring correct chromosome alignment and segregation and is required for chromatin-induced microtubule stabilization and spindle assembly. In the complex, it may be required to direct the CPC to centromeric DNA. Major effector of the TTK kinase in the control of attachment-error-correction and chromosome alignment.
Inner centromere protein (INCENP, UniProt Q9NQS7). Component of the chromosomal passenger complex (CPC), a complex that acts as a key regulator of mitosis. The CPC complex has essential functions at the centromere in ensuring correct chromosome alignment and segregation and is required for chromatin-induced microtubule stabilization and spindle assembly. Probably acts through association with AURKB or AURKC. Seems to bind directly to microtubules. Controls the kinetochore localization of BUB1.